Data on one enzyme class from the literature (BRENDA) (part 11 of 23)
Reaction: triacylglycerol + H2O = diacylglycerol + a carboxylate
Natural substrates and products in Pseudomonas mendocina: Pseudomonas mendocina PK-12CS is able to grow on olive oil, soybean oil, tributyrin and triolein as sole carbon and energysource [Jinwal 2003]; tributyrin + H2O -> dibutyrin + butyrate [Jinwal 2003]; triolein + H2O -> diolein + oleate [Jinwal 2003]
Substrates and products in Pseudomonas mendocina: enzyme shows a preference for long-chain fatty acid triacylglyceride substrates and natural oils like olive oil, soybean oil, mustard oil, coconut oil, and best almond oil, substrate specificty overview [Jinwal 2003]; trilinolin + H2O -> dilinolin + linolate [Jinwal 2003]; tripalmitin + H2O -> dipalmitin + palmitate [Jinwal 2003]; amyl acetate + H2O -> ? (7% activity compared to olive oil) [Dahiya 2010]; amyl butyrate + H2O -> ? (550% activity compared to olive oil) [Dahiya 2010]; amyl propionate + H2O -> ? (40% activity compared to olive oil) [Dahiya 2010]; benzyl butyrate + H2O -> ? (highest activity, 1120% activity compared to olive oil) [Dahiya 2010]; benzyl propionate + H2O -> benzyl alcohol + propionate (950% activity compared to olive oil) [Dahiya 2010]; benzyl salicylate + H2O -> ? (100% activity compared to olive oil) [Dahiya 2010]; ethyl butyrate + H2O -> ? (245% activity compared to olive oil) [Dahiya 2010]; the enzyme also uses olive oil (100% activity), mustard oil (96% activity), soybean oil (88.8% activity), palm oil (73% activity), and groundnut oil (92% activity) as substrates [Dahiya 2010]; the lipase possesses 1,3-positional specificity [Dahiya 2010]; triacetin + H2O -> diacetin + acetate (368% activity compared to olive oil) [Dahiya 2010]; tributyrin + H2O -> dibutyrin + butyrate (744% activity compared to olive oil) [Dahiya 2010]; tricaprylin + H2O -> dicaprylin + caprylate (89% activity compared to olive oil) [Dahiya 2010]; triolein + H2O -> diolein + oleate (110% activity compared to olive oil) [Dahiya 2010]
Metals and ions in Pseudomonas mendocina: Mg2+ (20% activation at 1 mM) [Jinwal 2003]; negligible stimulation by Na+ and Ca2+ at 1 mM [Jinwal 2003]; Ca2+ (183.3% activity at 1 mM) [Dahiya 2010]; Mg2+ (156.25% activity at 1 mM) [Dahiya 2010]; Na+ (102% activity at 1 mM) [Dahiya 2010]
Inhibitors (-) in Pseudomonas mendocina: Ba2+ (28% inhibition at 1 mM) [Jinwal 2003]; Cu2+ (52% inhibition at 1 mM) [Jinwal 2003]; diethyldicarbonate (65% inhibition at 0.1 mM, complete inhibition at 1 mM) [Jinwal 2003]; EDTA (38% inhibition at 1 mM) [Jinwal 2003]; Fe3+ (97% inhibition at 1 mM) [Jinwal 2003]; Hg2+ (complete inhibition at 1 mM) [Jinwal 2003]; Mn2+ (17% inhibition at 1 mM) [Jinwal 2003]; no inhibition by PMSF, no inhibition by Tween 20, Tween 80, and Triton X-100, negligible inhibition by Zn2+ [Jinwal 2003]; SDS (95% inhibition at 0.4%) [Jinwal 2003]; Ba2+ (62.5% residual activity at 1 mM) [Dahiya 2010]; Cu2+ (37.5% residual activity at 1 mM) [Dahiya 2010]; EDTA (92% residual activity at 1 mM) [Dahiya 2010]; Fe2+ (71.37% residual activity at 1 mM) [Dahiya 2010]; Hg2+ (43.75% residual activity at 1 mM) [Dahiya 2010]; K+ (75% residual activity at 1 mM) [Dahiya 2010]; Mn2+ (75% residual activity at 1 mM) [Dahiya 2010]; SDS (44% residual activity at 0.1% (w/v) after 15 min incubation, 24.3% residual activity at 0.1% (w/v) after 30 min incubation, 5.3% residual activity at 0.1% (w/v) after 45 min incubation) [Dahiya 2010]; Triton X-100 (91% residual activity at 1 mM) [Dahiya 2010]; Tween 20 (40% residual activity at 1 mM) [Dahiya 2010]; Tween 80 (60% residual activity at 1 mM) [Dahiya 2010]; Zn2+ (50% residual activity at 1 mM) [Dahiya 2010]
IC50 in Pseudomonas mendocina: 1 mM for Zn2+ (pH 9.0, 50°C) [Dahiya 2010]
Specific activity in Pseudomonas mendocina: 0.28 µmol/min/mg (purified enzyme) [Jinwal 2003]
Localisation in Pseudomonas mendocina: extracellular (secretion to the culture medium) [Jinwal 2003]; extracellular [Dahiya 2010]
Subunits in Pseudomonas mendocina: x * 80000, SDS-PAGE [Jinwal 2003]
Molecular weight in Pseudomonas mendocina: 80000 Da (x * 80000, SDS-PAGE) [Jinwal 2003]
pH optimum in Pseudomonas mendocina: 8 [Jinwal 2003]; 9 [Dahiya 2010]
pH range in Pseudomonas mendocina: 7.6-8.6 (37°C, activity drops sharply below pH 7.6 and above pH 8.6) [Jinwal 2003]; 7-11 [Dahiya 2010]
Temperature optimum in Pseudomonas mendocina: 37 °C [Jinwal 2003]; 50 °C [Dahiya 2010]
Temperature range in Pseudomonas mendocina: 30-65 °C [Dahiya 2010]
Thermal stability in Pseudomonas mendocina: 22 °C (room temperature, stable for more than one month) [Jinwal 2003]; 45 °C (1 h, loss of 50% activity) [Jinwal 2003]; 57 °C (1 h, loss of 75% activity) [Jinwal 2003]; 60 °C (half-life is 10 min) [Jinwal 2003]; 65 °C (half-life is 4 min) [Jinwal 2003]
Organic solvents in Pseudomonas mendocina: the enzyme shows good stability in water-miscible and immiscible solvents, overview [Jinwal 2003]; 1-octanol (215% activity at 20% (v/v)) [Dahiya 2010]; Acetone (150% activity at 20% (v/v)) [Dahiya 2010]; chloroform (400% activity at 20% (v/v)) [Dahiya 2010]; Ethanol (100% activity at 20% (v/v)) [Dahiya 2010]; Methanol (150% activity at 20% (v/v)) [Dahiya 2010]; n-hexane (150% activity at 60% (v/v)) [Dahiya 2010]; propanol (100% activity at 20% (v/v)) [Dahiya 2010]; toluene (250% activity at 20% (v/v)) [Dahiya 2010]
Purification in Pseudomonas mendocina: from culture supernatant to homogeneity, 241fold [Jinwal 2003]
Application in Pseudomonas mendocina: synthesis (the enzyme performs chemically selective hydrolysis, synthesis of optically active substances from achiral or racemic compounds) [Jinwal 2003]
Reaction and mechanism in Psychrobacter sp.: triacylglycerol + H2O = diacylglycerol + a carboxylate (LipA1 is a cold-adapted enzyme and has one consensus motif GNSMG, containing the putative active-site serine, which is conserved in other cold-adapted lipolytic enzymes) [Zhang 2007]
Substrates and products in Psychrobacter sp.: 4-nitrophenyl butyrate + H2O -> 4-nitrophenol + butyrate [Zhang 2007, Parra 2008]; 4-nitrophenyl caprate + H2O -> 4-nitrophenol + caprate (high activity) [Zhang 2007]; 4-nitrophenyl myristate + H2O -> 4-nitrophenol + myristate (best 4-nitrophenyl ester substrate) [Zhang 2007]; 4-nitrophenyl palmitate + H2O -> 4-nitrophenol + palmitate (high activity) [Zhang 2007]; 4-nitrophenyl stearate + H2O -> 4-nitrophenol + stearate [Zhang 2007, Parra 2008]; substrate specificity, LipA1 shows a preference for trimyristin and 4-nitrophenyl myristate, overview [Zhang 2007]; olive oil + H2O -> ? (high activity) [Zhang 2007]; triacetin + H2O -> diacetin + acetate [Zhang 2007]; tributyrin + H2O -> dibutyrin + butyrate [Zhang 2007]; tricaprin + H2O -> dicaprin + caprate [Zhang 2007]; trimyristin + H2O -> dimyristin + myristate (best triacylglyceride substrate) [Zhang 2007]; triolein + H2O -> diolein + oleate [Zhang 2007]; tripalmitin + H2O -> dipalmitin + palmitate (high activity) [Zhang 2007]; tristearin + H2O -> distearin + stearate [Zhang 2007]; 4-nitrophenyl acetate + H2O -> 4-nitrophenol + acetate [Parra 2008]; 4-nitrophenyl caproate + H2O -> 4-nitrophenol + caproate (best substrate) [Parra 2008]; 4-nitrophenyl laurate + H2O -> 4-nitrophenol + laurate [Parra 2008]; 4-nitrophenyl palmitate + H2O -> 4-nitrophenol + palmitate [Parra 2008]
Metals and ions in Psychrobacter sp.: Ca2+ (activates) [Zhang 2007]; Mg2+ (activates) [Zhang 2007]; Ca2+ (enhances activity) [Joseph 2008]; Mg2+ (enhances activity) [Joseph 2008]
Activators (+) in Psychrobacter sp.: CHAPS [Zhang 2007]; effects of detergents on LipA1 activity, overview [Zhang 2007]; SDS [Zhang 2007]; Span 40 [Zhang 2007]; Span 60 [Zhang 2007]; Triton X-100 [Zhang 2007]; Tween 40 [Zhang 2007]; Tween 80 [Zhang 2007]
Inhibitors (-) in Psychrobacter sp.: Cd2+ [Zhang 2007]; Co2+ [Zhang 2007]; EDTA [Zhang 2007]; Fe2+ [Zhang 2007]; Fe3+ [Zhang 2007]; Hg2+ [Zhang 2007]; effects of detergents on LipA1 activity, overview [Zhang 2007]; Rb+ [Zhang 2007]; Zn2+ [Zhang 2007]
Specific activity in Psychrobacter sp.: 1084 µmol/min/mg (purified recombinant enzyme) [Zhang 2007]
Localisation in Psychrobacter sp.: extracellular [Zhang 2007]
Source tissue in Psychrobacter sp.: cell culture (optimal and highest temperatures for growth of strain 7195 are 15°C and 35°C, respectively, exhibiting sigmoidal growth even at -3°C, no growth at 37°C or above) [Zhang 2007]
Subunits in Psychrobacter sp.: x * 35210, sequence calculation, x * 35000, recombinant enzyme, SDS-PAGE [Zhang 2007]
Molecular weight in Psychrobacter sp.: 35000 Da (x * 35210, sequence calculation, x * 35000, recombinant enzyme, SDS-PAGE) [Zhang 2007]; 35210 Da (x * 35210, sequence calculation, x * 35000, recombinant enzyme, SDS-PAGE) [Zhang 2007]; 85000 Da [Joseph 2008]; 47000 Da (calculated from amino acid sequence) [Parra 2008]; 90000 Da (SDS-PAGE, MBP-lipase as fusion protein) [Parra 2008]
pH optimum in Psychrobacter sp.: 9 [Zhang 2007, Joseph 2008]; 7-8 [Joseph 2008]; 8 [Parra 2008]
pH range in Psychrobacter sp.: 6-11 [Parra 2008]
Temperature optimum in Psychrobacter sp.: 30 °C [Zhang 2007, Joseph 2008]; 20-30 °C [Joseph 2008]; 20 °C [Parra 2008]
Temperature range in Psychrobacter sp.: 50 °C (purified enzyme, substrate 4-nitrophenyl palmitate, maximal activity at 30°C, 18% and 35% of maximal activity at 0°C and 10°C, respectively) [Zhang 2007]
pH stability in Psychrobacter sp.: 7-10 (purified enzyme, 24 h, 0°C, 90% reamining activity) [Zhang 2007]; 7-10 [Joseph 2008]
Thermal stability in Psychrobacter sp.: 10 °C (purified LipA1, completely stable up to) [Zhang 2007]; 30 °C (purified LipA1, 5 h, 50% remaining activity) [Zhang 2007]; 60 °C (purified LipA1, 15 min 50% remaining activity) [Zhang 2007]; 4 °C (enzyme is 60% active at 4°C) [Joseph 2008]; 5-40 °C (high specific activity even at 5°C, at temperatures higher 40°C the recombinant fusion protein is inactivated irreversibly, 50% active after 20 min of incubation at 30°C and pH 9.0, it is almost completely inactivated with incubation at 40 and 50°C for the same time) [Parra 2008]
Cloning in Psychrobacter sp.: gene lipA1, DNA and amino acid sequence determination and analysis, screening a genomic DNA library, expression of LipA1 in Escherichia coli strain BL21 (DE3) [Zhang 2007]; expressed in Escherichia coli strain TB1 [Parra 2008]
Purification in Psychrobacter sp.: recombinant LipA1 35fold from Escherichia coli strain BL21 (DE3) by anion exchange chromatography, gel filtration, and preparative polyacrylamide gel electrophoresis [Zhang 2007]; DEAE Sepharose CL-4B column chromatography and Sephadex G-75 gel filtration [Joseph 2008]; amylose resin column chromatography [Parra 2008]
Application in Psychrobacter sp.: biofuel production (conversion of degummed soybean oil to biodiesel fuel, synthesis of lipase-catalyzed biodiesel) [Joseph 2008]; detergent (detergents and cold water washing, production of alpha-butylglucoside lactate by transesterification for cosmetics) [Joseph 2008]; environmental protection (degradation of lipid wastes, bioremediation and bioaugumentation, removal of solid and water pollution by hydrocarbons, oils and lipids) [Joseph 2008]; food industry (protein polymerization and gelling in fish, improvement in food texture, flavor modification, production of fatty acids and interestrification of fats) [Joseph 2008]; synthesis (synthesis of arylaliphatic glycolipids, ethyl esterification of docosahexaenoic acid to ethyl docosahexaenoate, synthesis of citronellol laurate from citronellol and lauric acid, optically active ester synthesis, ester synthesis, desymmetrization and production of peracids, organic synthesis of chiral intermediates, synthesis of butyl caprylate in n-heptane, synthesis of butyl lactate by transesterification, synthesis of amide) [Joseph 2008]
Substrates and products in Geobacillus thermocatenulatus: 4-nitrophenyl palmitate + H2O -> 4-nitrophenol + palmitate [Quyen 2003, Schlieben 2004]; triacetin + H2O -> diacetin + acetate (poor substrate) [Quyen 2003]; tributyrin + H2O -> dibutyrin + butyrate (best substrate) [Quyen 2003]; tricaprin + H2O -> dicaprin + decaprate (about 20% of the activity with tributyrin) [Quyen 2003]; tricaproin + H2O -> dicaproin + caproate (about 20% of the activity with tributyrin) [Quyen 2003]; trilaurin + H2O -> dilaurin + laurate (about 10% of the activity with tributyrin) [Quyen 2003]; trimyristin + H2O -> dimyristin + myristate (about 10% of the activity with tributyrin) [Quyen 2003]; triolein + H2O -> diolein + oleate [Quyen 2003]; tripalmitin + H2O -> dipalmitin + palmitate (about 20% of the activity with tributyrin) [Quyen 2003]; tristearin + H2O -> distearin + stearate (about 10% of the activity with tributyrin) [Quyen 2003]; (R,S)-2-O-butyryl-2-phenylacetate + H2O -> (R)-2-O-butyryl-2-phenylacetate + (2S)-hydroxy(phenyl)ethanoic acid + butyrate (Enantioselectivity of the reaction can be obtained with various methods of enzyme immoblisation and reaction conditions) [Fernandez-Lorente 2008]; 4-nitrophenyl butyrate + H2O -> 4-nitrophenol + butyrate [Fernandez-Lorente 2008]; diethyl 3-phenylglutarate + H2O -> (S)-ethyl phenylglutarate + (R)-ethyl phenylglutarate + ethanol [Fernandez-Lorente 2008]; isophthalate + 2-butanol -> isophthalic acid mono(1-methylpropyl)ester + isophthalic acid di(1-methylpropyl)ester + H2O (product: the yield is 34% monoester and 46% diester in 1-butyl-3-methyl imidazolium tetrafluoroborate buffer) [Martin 2008]; isophthalate + cyclohexanol -> isophthalic acid monocyclohexyl ester + H2O (product: the yield is 7% monoester, no formation of diester in 1-butyl-3-methyl imidazolium tetrafluoroborate buffer) [Martin 2008]; isophthalate + cyclopentanol -> isophthalic acid monocyclopentyl ester + H2O (product: the yield is 5% monoester, no formation of diester in 1-butyl-3-methyl imidazolium tetrafluoroborate buffer) [Martin 2008]; isophthalate + ethanol -> isophthalic acid monoethyl ester + isophthalic acid diethyl ester + H2O (product: the yield is 74% monoester and no diester in 1-butyl-3-methyl imidazolium tetrafluoroborate buffer and 38% monoester and 24% diester in 1-butyl-3-methyl imidazolium hexafluorophosphate buffer respectively) [Martin 2008]; isophthalate + n-butanol -> isophthalic acid monobutyl ester + H2O (product: the yield is 14% for the monoester, no formation of diester in 1-butyl-3-methyl imidazolium tetrafluoroborate buffer) [Martin 2008]
Substrates and products in Geobacillus thermocatenulatus: phthalate + ethanol -> phthalic acid monoethyl ester + phthalic acid diethyl ester + H2O (product: the yield is 49% monoester and 30% diester in 1-butyl-3-methyl imidazolium tetrafluoroborate buffer and 67% monoester and 33% diester in 1-butyl-3-methyl imidazolium hexafluorophosphate buffer respectively) [Martin 2008]; terephthalate + ethanol -> terephthalic acid monoethyl ester + terephthalic acid diethyl ester + H2O (product: the yield is 44% monoester and no diester in 1-butyl-3-methyl imidazolium tetrafluoroborate buffer and 39% monoester and 51% diester in 1-butyl-3-methyl imidazolium hexafluorophosphate buffer respectively) [Martin 2008]
Activators (+) in Geobacillus thermocatenulatus: 2-butanol (2-butanol enhances lipase activity) [Martin 2008]
Inhibitors (-) in Geobacillus thermocatenulatus: 2-propanol [Quyen 2003]; acetone [Quyen 2003]; cholate (1% w/v, 20% decrease in activity) [Quyen 2003]; methanol [Quyen 2003]; SDS (1% w/v, 95% decrease in activity) [Quyen 2003]; Triton X-100 (1% w/v, 30% decrease in activity) [Quyen 2003]; Tween 20 (1% w/v, 7% decrease in activity) [Quyen 2003]; Tween 80 (1% w/v, 6% decrease in activity) [Quyen 2003]
Specific activity in Geobacillus thermocatenulatus: 23000 µmol/min/mg (purified enzyme, substrate tributyrin) [Quyen 2003]
Subunits in Geobacillus thermocatenulatus: x * 43000, recombinant enzyme, SDS-PAGE [Quyen 2003]; x * 40000, SDS-PAGE [Schlieben 2004]; different chemical classes of additives are tested to manipulate the aggregation behaviour of BTL2 lipase with the aim of obtaining a monodisperse sample to use for crystallization. For the process of concentration of BTL2 lipase in monomeric form, 2-propanol and dodecyl dimethylamine-N-oxide are necessary [Schlieben 2004]
Molecular weight in Geobacillus thermocatenulatus: 43000 Da (x * 43000, recombinant enzyme, SDS-PAGE) [Quyen 2003]; 43000 Da (SDS-PAGE) [Carrasco-Lopez 2008]; 40000 Da (x * 40000, SDS-PAGE) [Schlieben 2004]
pH optimum in Geobacillus thermocatenulatus: 7.5 (with substrate tributyrin, 60°C) [Quyen 2003]; 9 (with substrate triolein, 60°C) [Quyen 2003]; 7.5 (assay at) [Schlieben 2004]
pH range in Geobacillus thermocatenulatus: 5-9 [Quyen 2003]
Temperature optimum in Geobacillus thermocatenulatus: 65 °C (with substrate tributyrin, pH 8.0) [Quyen 2003]; 75 °C (with substrate triolein, pH 8.0) [Quyen 2003]; 60 °C (assay at) [Schlieben 2004]
Temperature range in Geobacillus thermocatenulatus: 35-80 °C [Quyen 2003]
pH stability in Geobacillus thermocatenulatus: 7 (the optimal preparation retains 100% of its activity after 100 h of incubation at pH 7 and 65°C) [Fernandez-Lorente 2008]
Thermal stability in Geobacillus thermocatenulatus: 50 °C (stable up to, pH 8.0, 0.1 M Tris buffer) [Quyen 2003]; 70 °C (18% remaining activity) [Quyen 2003]; 80 °C (5% remaining activity) [Quyen 2003]; 65 °C (the optimal preparation retains 100% of its activity after 100 h of incubation at pH 7 and 65°C) [Fernandez-Lorente 2008]
Stability in Geobacillus thermocatenulatus: the aminated enzyme immobilized on glyoxyl-agarose by multipoint covalent attachment retains 65% of the starting activity, the optimal stabilization protocol is the immobilization of aminated BTL2 at pH 9 and the further incubation for 24 h at 25°C and pH 10, this preparation is 5fold more stable than the optimal BTL2 immobilized on glyoxyl agarose and around 1200fold more stable than the enzyme immobilized on CNBr and further aminated [Fernandez-Lorente 2008]
Organic solvents in Geobacillus thermocatenulatus: 2-propanol (30% v/v, 1 h, 30°C, 0.1 M Tris buffer, pH 8.0, 47% reduced activity) [Quyen 2003]; Acetone (30% v/v, 1 h, 30°C, 0.1 M Tris buffer, pH 8.0, 16% reduced activity) [Quyen 2003]; Methanol (30% v/v, 1 h, 30°C, 0.1 M Tris buffer, pH 8.0, 16% reduced activity) [Quyen 2003]; 2-propanol (for the concentrated lipase, the availability of 5% 2-propanol is sufficient to hold the lipase in monomeric form) [Schlieben 2004]
Crystal structure in Geobacillus thermocatenulatus: sitting drop vapour diffusion method, mixture of 13% 2-methyl-2,4-pentanediol and 0.2 M ammonium acetate in 0.05 M sodium citrate pH 5.5-5.6, at 18°C [Carrasco-Lopez 2008]; vapour-diffusion method at 20°C. The purified BTL2 lipase shows a strong tendency to aggregate upon concentration, which prevents a reproducible crystallization. Aggregation studies using dynamic light-scattering analysis are performed to improve the purification and concentration of BTL2 lipase. Different chemical classes of additives are tested to manipulate the aggregation behaviour of BTL2 lipase with the aim of obtaining a monodisperse sample to use for crystallization [Schlieben 2004]
Cloning in Geobacillus thermocatenulatus: amino acid determinatioin of the purified enzyme, high-level expression in Pichia pastoris GS115, subcloning in Escherichia coli DH5alpha [Quyen 2003]; expressed in Escherichia coli strain BL21 (DE3) [Carrasco-Lopez 2008]; expressed in Escherichia coli [Fernandez-Lorente 2008]; His-tagged enzyme is expressed in Escherichia coli [Schlieben 2004]
Purification in Geobacillus thermocatenulatus: large scale from Pichia pastoris culture supernatant, 660fold [Quyen 2003]; octyl-Sepharose column chromatography, Q-Sepharose column chromatography, and SP-550 Toyopearl column chromatography [Carrasco-Lopez 2008]; butyl-Sepharose column chromatography [Fernandez-Lorente 2008]
Substrates and products in Geobacillus sp.: the lipase hydrolyzes triacylglycerol to produce 1,2-diacylglycerol (with yield of 50.2%) and 2-monoacylglycerol (with yield of 14.0%) as main products and free fatty acids [Ebrahimpour 2011]; triolein + H2O -> ? (cleavage occurs only at the Sn-1 and Sn-3 positions) [Ebrahimpour 2011]
Metals and ions in Geobacillus sp.: Ca2+ (about 150% activity at 1-10 mM) [Ebrahimpour 2011]; not a metalloenzyme [Ebrahimpour 2011]
Activators (+) in Geobacillus sp.: EDTA (about 120% activity at 1 mM, about 175% activity at 5 mM) [Ebrahimpour 2011]; phenylmethylsulfonyl fluoride (slight stimulation of activity at 1 mM) [Ebrahimpour 2011]; Triton X-100 (1% (v/v) Triton X-100 causes an increase of 20% in lipase activity) [Ebrahimpour 2011]
Inhibitors (-) in Geobacillus sp.: 1-butanol (complete inhibition at 1% (v/v)) [Ebrahimpour 2011]; 1-propanol (about 99% inhibition at 1% (v/v)) [Ebrahimpour 2011]; 2-propanol (about 95% inhibition at 1% (v/v)) [Ebrahimpour 2011]; acetone (about 98% inhibition at 1% (v/v)) [Ebrahimpour 2011]; acetonitrile (about 99% inhibition at 1% (v/v)) [Ebrahimpour 2011]; Ag+ (about 85% inhibition at 1 mM) [Ebrahimpour 2011]; benzyl alcohol (complete inhibition at 1% (v/v)) [Ebrahimpour 2011]; beta-mercaptoethanol (about 75% inhibition at 1 mM, about 99% inhibition at 5 mM) [Ebrahimpour 2011]; Co2+ (about 75% inhibition at 5 mM) [Ebrahimpour 2011]; Cu2+ (about 46% inhibition at 5 mM) [Ebrahimpour 2011]; Fe2+ (about 60% inhibition at 5 mM) [Ebrahimpour 2011]; iso-amyl alcohol (about 80% inhibition at 1% (v/v)) [Ebrahimpour 2011]; iso-butanol (about 95% inhibition at 1% (v/v)) [Ebrahimpour 2011]; K+ (about 48% inhibition at 5 mM) [Ebrahimpour 2011]; Li+ (about 10% inhibition at 5 mM) [Ebrahimpour 2011]; Mg2+ (about 30% inhibition at 1 mM) [Ebrahimpour 2011]; Mn2+ (about 75% inhibition at 1 mM) [Ebrahimpour 2011]; Span 20 does not affect the activity [Ebrahimpour 2011]; Na+ (about 75% inhibition at 5 mM) [Ebrahimpour 2011]; Ni2+ (about 45% inhibition at 5 mM) [Ebrahimpour 2011]; phenylmethylsulfonyl fluoride (about 99% inhibition at 5 mM) [Ebrahimpour 2011]; Rb+ (about 10% inhibition at 5 mM) [Ebrahimpour 2011]; SDS (about 90% inhibition at 1% (w/v) SDS) [Ebrahimpour 2011]; Sr2+ (about 45% inhibition at 5 mM) [Ebrahimpour 2011]; Triton B-1956 (about 55% inhibition at 1% (w/v) Triton B-1956) [Ebrahimpour 2011]; Tween 20 (about 90% inhibition at 1% (w/v) Tween 20) [Ebrahimpour 2011]; Tween 40 (about 40% inhibition at 1% (w/v) Tween 40) [Ebrahimpour 2011]; Tween 80 (about 50% inhibition at 1% (w/v) Tween 80) [Ebrahimpour 2011]; Tween 85 (about 85% inhibition at 1% (w/v) Tween 85) [Ebrahimpour 2011]; Zn2+ (about 57% inhibition at 5 mM) [Ebrahimpour 2011]
Specific activity in Geobacillus sp.: 155.1 µmol/min/mg (crude enzyme, at pH 8.0, 65°C) [Ebrahimpour 2011]; 2259 µmol/min/mg (after 14.6fold purification, at pH 8.0, 65°C) [Ebrahimpour 2011]
Subunits in Geobacillus sp.: monomer (1 * 44000, SDS-PAGE) [Ebrahimpour 2011]; monomer (1 *43300, mature lipase, calculated from amino acid sequence) [Ebrahimpour 2011]
Molecular weight in Geobacillus sp.: 44000 Da (1 * 44000, SDS-PAGE) [Ebrahimpour 2011]
pH optimum in Geobacillus sp.: 8 [Ebrahimpour 2011]
Temperature optimum in Geobacillus sp.: 65 °C [Ebrahimpour 2011]
pH stability in Geobacillus sp.: 6-9 (the enzyme retains 50% residual activity at 50°C after incubation at pH 6.0-7.0 for more than 150 min, pH 8.0 (PBS buffer) for 130 min, pH 8.0 (Tris-HCl buffer) for 90 min and pH 9.0 around 110 min) [Ebrahimpour 2011]
Stability in Geobacillus sp.: the lipase shows the highest activity and the lowest thermostability in Tris-HCl buffer [Ebrahimpour 2011]
Organic solvents in Geobacillus sp.: 1-decanol (the enzyme retains its activity of 86% in the presence of 1% (v/v) 1-decanol) [Ebrahimpour 2011]; 1-dodecanol (149.6% activity at 1% (v/v)) [Ebrahimpour 2011]; 1-octanol (137.3% activity at 1% (v/v)) [Ebrahimpour 2011]; 1-undecanol (the enzyme retains its activity of 74% in the presence of 1% (v/v) 1-undecanol) [Ebrahimpour 2011]; 2,3-butanediol (100.4% activity at 1% (v/v)) [Ebrahimpour 2011]; benzene (142.0% activity at 1% (v/v)) [Ebrahimpour 2011]; DMSO (the enzyme retains its activity of 62.5% in the presence of 1% (v/v) DMSO) [Ebrahimpour 2011]; Ethanol (116.4% activity at 1% (v/v)) [Ebrahimpour 2011]; ethylbenzene (the enzyme retains its activity of 77% in the presence of 1% (v/v) ethylbenzene) [Ebrahimpour 2011]; heptane (149.6% activity at 1% (v/v)) [Ebrahimpour 2011]; hexane (139.3% activity at 1% (v/v)) [Ebrahimpour 2011]; isooctane (128.6% activity at 1% (v/v)) [Ebrahimpour 2011]; Methanol (107.3% activity at 1% (v/v)) [Ebrahimpour 2011]; n-heptadecane (142.5% activity at 1% (v/v)) [Ebrahimpour 2011]; n-hexacedane (the enzyme retains its activity of 78% in the presence of 1% (v/v) n-hexadecane) [Ebrahimpour 2011]; n-pentadecane (128.5% activity at 1% (v/v)) [Ebrahimpour 2011]; n-tetradecane (115.8% activity at 1% (v/v)) [Ebrahimpour 2011]; o-xylene (136.1% activity at 1% (v/v)) [Ebrahimpour 2011]; toluene (164.9% activity at 1% (v/v)) [Ebrahimpour 2011]
Cloning in Geobacillus sp.: expressed in Escherichia Top10 cells [Ebrahimpour 2011]
Purification in Geobacillus sp.: ProBond nickel-chelating resin chromatography with 63.2% recovery and purification factor of 14.6 [Ebrahimpour 2011]
Substrates and products in Priestia megaterium: 4-methylumbelliferyl butyrate + H2O -> 4-methylumbelliferol + butyrate [Ruiz 2002]; 4-nitrophenyl butyrate + H2O -> 4-nitrophenol + butyrate (high activity) [Ruiz 2002]; 4-nitrophenyl caprate + H2O -> 4-nitrophenol + caprate [Ruiz 2002]; 4-nitrophenyl caproate + H2O -> 4-nitrophenol + caproate [Ruiz 2002]; 4-nitrophenyl caprylate + H2O -> 4-nitrophenol + caprylate [Ruiz 2002]; 4-nitrophenyl laurate + H2O -> 4-nitrophenol + laurate [Ruiz 2002, Sekhon 2005]; 4-nitrophenyl valerate + H2O -> 4-nitrophenol + valerate [Ruiz 2002]; the recombinant enzyme displays high activity on short to medium chain length substrates, and poor activity on C18 substrates, overview, poor activity with 4-nitrophenyl palmitate, 4-nitrophenyl stearate, and 4-methylumbelliferyl oleate [Ruiz 2002]; olive oil + H2O -> ? [Ruiz 2002]; tributyrin + H2O -> dibutyrin + butyrate [Ruiz 2002, Sekhon 2005]; triolein + H2O -> diolein + oleate [Ruiz 2002]; 3-acetoxy beta-lactam + H2O -> ? (stereospecificity in hydrolysis of 3-acetoxy beta-lactam) [Sekhon 2005]
Metals and ions in Priestia megaterium: no effects by Ca2+, K+ and Li+ [Sekhon 2005]
Activators (+) in Priestia megaterium: SDS (8fold activation at 0.05%, no activation at 0.4%) [Ruiz 2002]; acetone (activates 20-70% at 20% v/v) [Sekhon 2005]; Brij 52 (23.6% activation at 0.1% w/v) [Sekhon 2005]; cholic acid (13% activation at 0.1% w/v) [Sekhon 2005]; deoxycholic acid (76% activation at 0.1% w/v) [Sekhon 2005]; DMSO (activates 20-70% at 20% v/v) [Sekhon 2005]; Isopropanol (activates 20-70% at 10% v/v) [Sekhon 2005]; lithocholic acid (24% activation at 0.1% w/v) [Sekhon 2005]; rhamnolipid (24% activation at 0.1% w/v) [Sekhon 2005]; sodium deoxycholate (31% activation at 0.1% w/v) [Sekhon 2005]
Inhibitors (-) in Priestia megaterium: Ag+ (48% inhibition at 1 mM) [Ruiz 2002]; EDTA (60% inhibition at 20 mM, poor inhibition at 1 mM) [Ruiz 2002]; Hg2+ (complete inhibition at 1 mM) [Ruiz 2002]; phytic acid (strong inhibition) [Ruiz 2002]; PMSF (strong inhibition) [Ruiz 2002]; Triton X-100 (inhibition at concentrations above 1%) [Ruiz 2002]; Urea (strong inhibition) [Ruiz 2002]; Co2+ (20% inhibition) [Sekhon 2005]; Cu2+ (strong inhibition) [Sekhon 2005]; Hg2+ (strong inhibition) [Sekhon 2005]; Ni2+ (20% inhibition) [Sekhon 2005]; Pb2+ (20% inhibition) [Sekhon 2005]; SDS (42% inhibition at 0.1% w/v) [Sekhon 2005]; Zn2+ (strong inhibition) [Sekhon 2005]
Specific activity in Priestia megaterium: 414 µmol/min/mg (partially purified enzyme) [Sekhon 2005]
Localisation in Priestia megaterium: extracellular (the enzyme is secreted) [Ruiz 2002]; extracellular [Sekhon 2005]
Source tissue in Priestia megaterium: culture condition:rhodamine B-grown cell [Ruiz 2002]
Post-translational modification in Priestia megaterium: proteolytic modification (the enzyme is expressed as precursor protein) [Ruiz 2002]
Subunits in Priestia megaterium: x * 22000-22379, precursor protein, SDS-PAGE and sequence calculation, x * 19000-19542, mature protein, SDS-PAGE and sequence calculation [Ruiz 2002]; x * 35000, SDS-PAGE [Sekhon 2005]
Molecular weight in Priestia megaterium: 35000 Da (x * 35000, SDS-PAGE) [Sekhon 2005]
pH optimum in Priestia megaterium: 7 (recombinant enzyme) [Ruiz 2002]; 7 [Sekhon 2005]
pH range in Priestia megaterium: 6-9 (the recombinant enzyme exhibits 87% of maximal activity at pH 6.0 and 66% at pH 9.0) [Ruiz 2002]; 5-10.5 (pH profile) [Sekhon 2005]
Temperature optimum in Priestia megaterium: 45 °C (recombinant enzyme) [Ruiz 2002]; 55 °C [Sekhon 2005]
Temperature range in Priestia megaterium: 20-90 °C (temperature profile) [Sekhon 2005]
pI in Priestia megaterium: 9.4 (recombinant mature protein, isoelectric focusing) [Ruiz 2002]; 9.42 (mature protein, sequence calculation) [Ruiz 2002]; 9.56 (precursor protein, sequence calculation) [Ruiz 2002]
pH stability in Priestia megaterium: 4-12 (1 h, room temperature, recombinant enzyme, stable) [Ruiz 2002]
Thermal stability in Priestia megaterium: 4-30 °C (pH 7.0, recombinant enzyme, 40 days, stable) [Ruiz 2002]; 50 °C (1 h, recombinant enzyme, 9.1% remaining activity) [Ruiz 2002]; 50 °C (30 min, completely stable) [Sekhon 2005]; 70 °C (30 min, 50% remaining activity) [Sekhon 2005]
Cloning in Priestia megaterium: gene lipA, DNA and amino acid sequence determination and analysis, expression in Escherichia coli 5K, sequence comparisons [Ruiz 2002]
Purification in Priestia megaterium: native enzyme 5.3fold by ammonium sulfate fractionation [Sekhon 2005]

Enzyme: EC 3.1.1.3: triacylglycerol lipase.
Protein in Pseudomonas mendocina: alkaline lipase [Jinwal 2003]; studied in [Dahiya 2010]
Names used in Pseudomonas mendocina: alkaline lipase [Jinwal 2003]; PK-12CS lipase [Jinwal 2003]; lipase [Dahiya 2010]; triacylglycerolhydrolase [Dahiya 2010]
Protein in Psychrobacter sp.: Q2KTB5 (psychrotrophic strain 7195 isolated from deepsea sediment of Prydz Bay, gene lipA1) [Zhang 2007]; studied in [Joseph 2008]; Q9L514 [Parra 2008]
Names used in Psychrobacter sp.: LipA1 [Zhang 2007]; triacylglycerol acyl hydrolase [Joseph 2008]; MBP-lipase [Parra 2008]
Protein in Geobacillus thermocatenulatus: studied in [Quyen 2003, Carrasco-Lopez 2008, Fernandez-Lorente 2008, Martin 2008, Schlieben 2004]
Names used in Geobacillus thermocatenulatus: lipase [Quyen 2003, Martin 2008]; BTL2 [Carrasco-Lopez 2008, Fernandez-Lorente 2008]; lipase 2 [Carrasco-Lopez 2008]; triacylglycerol acylhydrolase [Carrasco-Lopez 2008]; BTL2 lipase [Schlieben 2004]
Protein in Geobacillus sp.: studied in [Ebrahimpour 2011]
Names used in Geobacillus sp.: lipase [Ebrahimpour 2011]
Protein in Priestia megaterium: Q8RJP5 (precursor; precursor strain 370, gene lipA) [Ruiz 2002]; isolated from soil samples collected from Kargil region [Sekhon 2005]
Names used in Priestia megaterium: LipA [Ruiz 2002]; the cloned lipase is a member of a reduced cluster of bacterial serine-esterases grouped in subfamily I.4 of bacterial lipases, exclusive from the mesophilic or moderately thermophilic members of the genus Bacillus [Ruiz 2002]; lipase [Sekhon 2005]

References:
[Jinwal 2003] Jinwal, U.K.; Roy, U.; Chowdhury, A.R.; Bhaduri, A.P.; Roy, P.K. Purification and characterization of an alkaline lipase from a newly isolated Pseudomonas mendocina PK-12CS and chemoselective hydrolysis of fatty acid ester (2003), Bioorg. Med. Chem., 11, 1041-1046.
[Quyen 2003] Quyen, D.T.; Schmidt-Dannert, C.; Schmid, R.D. High-level expression of a lipase from Bacillus thermocatenulatus BTL2 in Pichia pastoris and some properties of the recombinant lipase (2003), Protein Expr. Purif., 28, 102-110.
[Ruiz 2002] Ruiz, C.; Blanco, A.; Pastor, F.I.; Diaz, P. Analysis of Bacillus megaterium lipolytic system and cloning of LipA, a novel subfamily I.4 bacterial lipase (2002), FEMS Microbiol. Lett., 217, 263-267.
[Sekhon 2005] Sekhon, A.; Dahiya, N.; Tiwari, R.P.; Hoondal, G.S. Properties of a thermostable extracellular lipase from Bacillus megaterium AKG-1 (2005), J. Basic Microbiol., 45, 147-154.
[Zhang 2007] Zhang, J.; Lin, S.; Zeng, R. Cloning, expression, and characterization of a cold-adapted lipase gene from an antarctic deep-sea psychrotrophic bacterium, Psychrobacter sp. 7195 (2007), J. Microbiol. Biotechnol., 17, 604-610.
[Carrasco-Lopez 2008] Carrasco-Lopez, C.; Godoy, C.; de las Rivas, B.; Fernandez-Lorente, G.; Palomo, J.M.; Guisan, J.M.; Fernandez-Lafuente, R.; Martinez-Ripoll, M.; Hermoso, J.A. Crystallization and preliminary X-ray diffraction studies of the BTL2 lipase from the extremophilic microorganism Bacillus thermocatenulatus (2008), Acta Crystallogr. Sect. F, 64, 1043-1045.
[Fernandez-Lorente 2008] Fernandez-Lorente, G.; Godoy, C.A.; Mendes, A.A.; Lopez-Gallego, F.; Grazu, V.; de Las Rivas, B.; Palomo, J.M.; Hermoso, J.; Fernandez-Lafuente, R.; Guisan, J.M. Solid-phase chemical amination of a lipase from Bacillus thermocatenulatus to improve its stabilization via covalent immobilization on highly activated glyoxyl-agarose (2008), Biomacromolecules, 9, 2553-2561.
[Joseph 2008] Joseph, B.; Ramteke, P.W.; Thomas, G. Cold active microbial lipases: some hot issues and recent developments (2008), Biotechnol. Adv., 26, 457-470.
[Parra 2008] Parra, L.P.; Reyes, F.; Acevedo, J.P.; Salazar, O.; Andrews, B.A.; Asenjo, J.A. Cloning and fusion expression of a cold-active lipase from marine Antarctic origin (2008), Enzyme Microb. Technol., 42, 371-377.
[Martin 2008] Martin, J.R.; Nus, M.; Gago, J.V.; Sanchez-Montero, J.M. Selective esterification of phthalic acids in two ionic liquids at high temperatures using a thermostable lipase of Bacillus thermocatenulatus: A comparative study (2008), J. Mol. Catal. B, 52-53, 162-167.
[Ebrahimpour 2011] Ebrahimpour, A.; Rahman, R.N.; Basri, M.; Salleh, A.B. High level expression and characterization of a novel thermostable, organic solvent tolerant, 1,3-regioselective lipase from Geobacillus sp. strain ARM (2011), Biores. Technol., 102, 6972-6981.
[Dahiya 2010] Dahiya, P.; Arora, P.; Chaudhury, A.; Chand, S.; Dilbaghi, N. Characterization of an extracellular alkaline lipase from Pseudomonas mendocina M-37 (2010), J. Basic Microbiol., 50, 420-426.
[Schlieben 2004] Schlieben, N.H.; Niefind, K.; Schomburg, D. Expression, purification, and aggregation studies of His-tagged thermoalkalophilic lipase from Bacillus thermocatenulatus (2004), Protein Expr. Purif., 34, 103-110.